One subsystem of  (BioModels BIOMD0000001086), a genome-scale metabolic model of an unnamed organism: 80 reactions and 97 genes.

1. Sucrose transport via PEP:Pyr PTS
   Phosphoenolpyruvate [cytosol] + Sucrose [extracellular space] → Pyruvate [cytosol] + Sucrose 6-phosphate [cytosol]
   Genes: SK141_RS07545 and SK141_RS04665 and SK141_RS04670

2. Maltose transport via PEP:Pyr PTS
   Maltose [extracellular space] + Phosphoenolpyruvate [cytosol] → Maltose 6'-phosphate [cytosol] + Pyruvate [cytosol]
   Genes: SK141_RS04665 and SK141_RS04670 and SK141_RS02290

3. D-glucose transport via PEP:Pyr PTS
   D-Glucose [extracellular space] + Phosphoenolpyruvate [cytosol] → D-Glucose 6-phosphate [cytosol] + Pyruvate [cytosol]
   Genes: SK141_RS04665 and SK141_RS04670 and SK141_RS02290

4. Lactose transport via PEP:Pyr PTS
   Lactose [extracellular space] + Phosphoenolpyruvate [cytosol] → Lactose-6-phosphate [cytosol] + Pyruvate [cytosol]
   Genes: SK141_RS04665 and SK141_RS04670 and SK141_RS04700 and SK141_RS04705

5. ATP synthase (four protons for one ATP), EC 3.6.3.14
   ADP [cytosol] + 4 H+ [extracellular space] + Phosphate [cytosol] ⇌ ATP [cytosol] + H2O [cytosol] + 3 H+ [cytosol]
   Genes: SK141_RS04880 and SK141_RS04885 and SK141_RS04890 and SK141_RS04895 and SK141_RS04900 and SK141_RS04905 and SK141_RS04910

6. D-fructose transport via PEP:Pyr PTS
   D-Fructose [extracellular space] + Phosphoenolpyruvate [cytosol] → D-Fructose 1-phosphate [cytosol] + Pyruvate [cytosol]
   Genes: SK141_RS04665 and SK141_RS04670 and SK141_RS05745

7. D-mannose transport via PEP:Pyr PTS
   D-Mannose [extracellular space] + Phosphoenolpyruvate [cytosol] → D-Mannose 6-phosphate [cytosol] + Pyruvate [cytosol]
   Genes: SK141_RS01025 and SK141_RS01030 and SK141_RS01035 and SK141_RS04665 and SK141_RS04670

8. Trehalose transport via PEP:Pyr PTS, EC 2.7.1.69
   Phosphoenolpyruvate [cytosol] + Trehalose [extracellular space] → Pyruvate [cytosol] + Alpha,alpha'-Trehalose 6-phosphate [cytosol]
   Genes: SK141_RS04665 and SK141_RS04670 and SK141_RS01420

9. N acetylgalactosamine PTS
   N Acetyl D galactosamine [extracellular space] + Phosphoenolpyruvate [cytosol] → N Acetyl D galactosamine 6 phosphate C8H16NO9P [cytosol] + Pyruvate [cytosol]
   Genes: SK141_RS02475 and SK141_RS00280 and SK141_RS00285 and SK141_RS00290 and SK141_RS00295

10. Calcium transport via ABC system, EC 3.6.3, 3.6.3.8
   ATP [cytosol] + Calcium [extracellular space] + H2O [cytosol] → ADP [cytosol] + Calcium [cytosol] + H+ [cytosol] + Phosphate [cytosol]
   Genes: SK141_RS06235

11. Manganese transport via ABC system, EC 3.6.3.35
   ATP [cytosol] + H2O [cytosol] + Manganese [extracellular space] → ADP [cytosol] + H+ [cytosol] + Manganese [cytosol] + Phosphate [cytosol]
   Genes: SK141_RS07415 and SK141_RS07420 and SK141_RS07425

12. Cadmium transport out via ABC system, EC 3.6.3.3, 3.6.3.46
   ATP [cytosol] + Cadmium [cytosol] + H2O [cytosol] → ADP [cytosol] + Cadmium [extracellular space] + H+ [cytosol] + Phosphate [cytosol]
   Genes: SK141_RS02160 or SK141_RS06375

13. Iron (III) transport via ABC system, EC 3.6.3.30
   ATP [cytosol] + Iron (Fe3+) [extracellular space] + H2O [cytosol] → ADP [cytosol] + Iron (Fe3+) [cytosol] + H+ [cytosol] + Phosphate [cytosol]
   Genes: SK141_RS08435 and SK141_RS08440 and SK141_RS08445

14. Iron  II  transport
   Fe2+ [extracellular space] → Fe2+ [cytosol]
   Genes: SK141_RS08780

15. Potassium transport via uniport (facilitated diffusion)
   Potassium [extracellular space] → Potassium [cytosol]
   Genes: SK141_RS01285 or SK141_RS00400

16. Magnesium transport via ABC system, EC 3.6.3.2
   ATP [cytosol] + H2O [cytosol] + Magnesium [extracellular space] → ADP [cytosol] + H+ [cytosol] + Magnesium [cytosol] + Phosphate [cytosol]
   Genes: SK141_RS08685

17. L-methionine transport via ABC system
   ATP [cytosol] + H2O [cytosol] + L-Methionine [extracellular space] → ADP [cytosol] + H+ [cytosol] + L-Methionine [cytosol] + Phosphate [cytosol]
   Genes: (SK141_RS08325 or SK141_RS08830) and SK141_RS08815 and (SK141_RS08335 or SK141_RS08820 or SK141_RS00380)

18. Adenine transport in via proton symport
   Adenine [extracellular space] + H+ [extracellular space] ⇌ Adenine [cytosol] + H+ [cytosol]

19. Uracil transport in via proton symport
   H+ [extracellular space] + Uracil [extracellular space] → H+ [cytosol] + Uracil [cytosol]
   Genes: SK141_RS05685

20. Guanine reversible transport via proton symport
   Guanine [extracellular space] + H+ [extracellular space] → Guanine [cytosol] + H+ [cytosol]
   Genes: SK141_RS01045

21. Riboflavin transport in via proton symport
   H+ [extracellular space] + Riboflavin [extracellular space] → H+ [cytosol] + Riboflavin [cytosol]
   Genes: SK141_RS01300

22. Pantothenate reversible transport via proton symport
   H+ [extracellular space] + (R)-Pantothenate [extracellular space] ⇌ H+ [cytosol] + (R)-Pantothenate [cytosol]
   Genes: SK141_RS03935

23. L-glutamine transport via ABC system, EC 3.6.3.21
   ATP [cytosol] + L-Glutamine [extracellular space] + H2O [cytosol] → ADP [cytosol] + L-Glutamine [cytosol] + H+ [cytosol] + Phosphate [cytosol]
   Genes: (SK141_RS07310 and SK141_RS03875) or (SK141_RS08090 and (SK141_RS02100 or SK141_RS02330 or SK141_RS04855))

24. L-leucine transport via ABC system
   ATP [cytosol] + H2O [cytosol] + L-Leucine [extracellular space] → ADP [cytosol] + H+ [cytosol] + L-Leucine [cytosol] + Phosphate [cytosol]
   Genes: SK141_RS02245 and SK141_RS02250 and SK141_RS02255 and SK141_RS02260 and SK141_RS02265

25. L-isoleucine transport via ABC system
   ATP [cytosol] + H2O [cytosol] + L-Isoleucine [extracellular space] → ADP [cytosol] + H+ [cytosol] + L-Isoleucine [cytosol] + Phosphate [cytosol]
   Genes: SK141_RS02245 and SK141_RS02250 and SK141_RS02255 and SK141_RS02260 and SK141_RS02265

26. L-valine transport via ABC system
   ATP [cytosol] + H2O [cytosol] + L-Valine [extracellular space] → ADP [cytosol] + H+ [cytosol] + Phosphate [cytosol] + L-Valine [cytosol]
   Genes: SK141_RS02245 and SK141_RS02250 and SK141_RS02255 and SK141_RS02260 and SK141_RS02265

27. Glycine reversible transport via proton symport
   Glycine [extracellular space] + H+ [extracellular space] ⇌ Glycine [cytosol] + H+ [cytosol]

28. Glycine transport via sodium symport
   Glycine [extracellular space] + Sodium [extracellular space] ⇌ Glycine [cytosol] + Sodium [cytosol]
   Genes: SK141_RS07885

29. L histidine reversible transport via proton symport
   H+ [extracellular space] + L-Histidine [extracellular space] → H+ [cytosol] + L-Histidine [cytosol]
   Genes: SK141_RS06045

30. Citrulline reversible transport via proton symport
   L-Citrulline [extracellular space] + H+ [extracellular space] ⇌ L-Citrulline [cytosol] + H+ [cytosol]
   Genes: SK141_RS04960 or SK141_RS01000 or SK141_RS00765

31. L cysteine reversible transport via proton symport
   L-Cysteine [extracellular space] + H+ [extracellular space] → L-Cysteine [cytosol] + H+ [cytosol]

32. Nicotinic acid transport
   Nicotinate [extracellular space] → Nicotinate [cytosol]
   Genes: SK141_RS03930

33. Nicotinamide acid uptake
   Nicotinamide [extracellular space] → Nicotinamide [cytosol]
   Genes: SK141_RS03930

34. Phosphate transport in/out via three Na+ symporter
   3 Sodium [extracellular space] + Phosphate [extracellular space] ⇌ 3 Sodium [cytosol] + Phosphate [cytosol]
   Genes: SK141_RS01510

35. H2O transport via diffusion
   H2O [extracellular space] ⇌ H2O [cytosol]

36. CO2 transporter via diffusion
   CO2 [extracellular space] ⇌ CO2 [cytosol]

37. Phosphate transport via ABC system, EC 3.6.3.27
   ATP [cytosol] + H2O [cytosol] + Phosphate [extracellular space] → ADP [cytosol] + H+ [cytosol] + 2 Phosphate [cytosol]
   Genes: (SK141_RS02535 or SK141_RS04060) and (SK141_RS02540 or SK141_RS02545) and (SK141_RS02550 or SK141_RS02555)

38. L-lysine transport via ABC system, EC 3.6.3.21
   ATP [cytosol] + H2O [cytosol] + L-Lysine [extracellular space] → ADP [cytosol] + H+ [cytosol] + L-Lysine [cytosol] + Phosphate [cytosol]
   Genes: SK141_RS02085

39. Acetate reversible transport via proton symport
   Acetate [extracellular space] + H+ [extracellular space] ⇌ Acetate [cytosol] + H+ [cytosol]

40. Glycerol transport via channel
   Glycerol [cytosol] ⇌ Glycerol [extracellular space]
   Genes: SK141_RS09140 or SK141_RS05705

41. Thiamine transport via ABC system
   ATP [cytosol] + H2O [cytosol] + Thiamin [extracellular space] → ADP [cytosol] + H+ [cytosol] + Phosphate [cytosol] + Thiamin [cytosol]
   Genes: SK141_RS02115 and SK141_RS02120

42. Biotin uptake
   Biotin [extracellular space] + H+ [extracellular space] → Biotin [cytosol] + H+ [cytosol]
   Genes: SK141_RS03140

43. Arbutin transport via PEPPyr PTS
   Arbutin [extracellular space] + Phosphoenolpyruvate [cytosol] → Arbutin 6-phosphate [cytosol] + Pyruvate [cytosol]
   Genes: SK141_RS04665 and SK141_RS04670

44. Salicin transport via PEP:Pyr PTS
   Phosphoenolpyruvate [cytosol] + Salicin [extracellular space] → Pyruvate [cytosol] + Salicin 6-phosphate [cytosol]
   Genes: SK141_RS04665 and SK141_RS04670

45. Ethanol reversible transport
   Ethanol [extracellular space] ⇌ Ethanol [cytosol]

46. Choline transport via proton symport
   Choline [extracellular space] + H+ [extracellular space] ⇌ Choline [cytosol] + H+ [cytosol]
   Genes: SK141_RS04760

47. N-acetyl-D-mannosamine transport via PTS
   N-Acetyl-D-mannosamine [extracellular space] + Phosphoenolpyruvate [cytosol] → N-Acetyl-D-mannosamine 6-phosphate [cytosol] + Pyruvate [cytosol]

48. Manganese transport in via proton symport
   H+ [extracellular space] + Manganese [extracellular space] → H+ [cytosol] + Manganese [cytosol]
   Genes: SK141_RS05625

49. O2 transport  diffusion
   O2 [extracellular space] → O2 [cytosol]

50. N-Acetyl-D-glucosamine transport via PEP:Pyr PTS
   N-Acetyl-D-glucosamine [extracellular space] + Phosphoenolpyruvate [cytosol] → N-Acetyl-D-glucosamine 6-phosphate [cytosol] + Pyruvate [cytosol]
   Genes: SK141_RS01025 and SK141_RS01030 and SK141_RS01035 and SK141_RS04665 and SK141_RS04670

51. D-glucosamine transport via PEP:Pyr PTS
   D-Glucosamine [extracellular space] + Phosphoenolpyruvate [cytosol] → D-Glucosamine 6-phosphate [cytosol] + Pyruvate [cytosol]
   Genes: SK141_RS01025 and SK141_RS01030 and SK141_RS01035 and SK141_RS04665 and SK141_RS04670

52. Galactose transport via PEP:Pyr PTS
   D-Galactose [extracellular space] + Phosphoenolpyruvate [cytosol] → D-Galactose 6-phosphate [cytosol] + Pyruvate [cytosol]
   Genes: SK141_RS04665 and SK141_RS04670 and SK141_RS04740 and SK141_RS04745 and SK141_RS04750

53. Nicotinamide riboside transport
   N Ribosylnicotinamide [extracellular space] → N Ribosylnicotinamide [cytosol]
   Genes: SK141_RS07030

54. Stachyose transport via ABC system
   ATP [cytosol] + H2O [cytosol] + Stachyose [extracellular space] → ADP [cytosol] + H+ [cytosol] + Phosphate [cytosol] + Stachyose [cytosol]
   Genes: SK141_RS07460 and SK141_RS07105 and SK141_RS07110 and SK141_RS07115

55. Raffinose transport via ABC system
   ATP [cytosol] + H2O [cytosol] + Raffinose [extracellular space] → ADP [cytosol] + H+ [cytosol] + Phosphate [cytosol] + Raffinose [cytosol]
   Genes: SK141_RS07460 and SK141_RS07105 and SK141_RS07110 and SK141_RS07115

56. Maltose transport via ABC system, EC 3.6.3.19
   ATP [cytosol] + H2O [cytosol] + Maltose [extracellular space] → ADP [cytosol] + H+ [cytosol] + Maltose [cytosol] + Phosphate [cytosol]
   Genes: SK141_RS07460 and SK141_RS00520 and SK141_RS00525 and SK141_RS00530

57. Maltotriose transport via ABC system, EC 3.6.3
   ATP [cytosol] + H2O [cytosol] + Maltotriose [extracellular space] → ADP [cytosol] + H+ [cytosol] + Maltotriose [cytosol] + Phosphate [cytosol]
   Genes: SK141_RS07460 and SK141_RS00520 and SK141_RS00525 and SK141_RS00530

58. Maltotetraose transport via ABC system, EC 3.6.3
   ATP [cytosol] + H2O [cytosol] + Maltotetraose [extracellular space] → ADP [cytosol] + H+ [cytosol] + Maltotetraose [cytosol] + Phosphate [cytosol]
   Genes: SK141_RS07460 and SK141_RS00520 and SK141_RS00525 and SK141_RS00530

59. Maltopentose transport via ABC system
   ATP [cytosol] + H2O [cytosol] + Maltopentaose [extracellular space] → ADP [cytosol] + H+ [cytosol] + Maltopentaose [cytosol] + Phosphate [cytosol]
   Genes: SK141_RS07460 and SK141_RS00520 and SK141_RS00525 and SK141_RS00530

60. Maltohexaose transport via ABC system
   ATP [cytosol] + H2O [cytosol] + Maltohexaose [extracellular space] → ADP [cytosol] + H+ [cytosol] + Maltohexaose [cytosol] + Phosphate [cytosol]
   Genes: SK141_RS07460 and SK141_RS00520 and SK141_RS00525 and SK141_RS00530

61. Maltoheptaose transport via ABC system
   ATP [cytosol] + H2O [cytosol] + Maltoheptaose [extracellular space] → ADP [cytosol] + H+ [cytosol] + Maltoheptaose [cytosol] + Phosphate [cytosol]
   Genes: SK141_RS07460 and SK141_RS00520 and SK141_RS00525 and SK141_RS00530

62. Galactose transport via the ABC system, EC 3.6.3.17
   ATP [cytosol] + D-Galactose [extracellular space] + H2O [cytosol] → ADP [cytosol] + D-Galactose [cytosol] + H+ [cytosol] + Phosphate [cytosol]
   Genes: SK141_RS09040 and SK141_RS09045 and SK141_RS09050

63. D-fructose transport via PEP:Pyr PTS (f6p generating)
   D-Fructose [extracellular space] + Phosphoenolpyruvate [cytosol] → D-Fructose 6-phosphate [cytosol] + Pyruvate [cytosol]
   Genes: SK141_RS01025 and SK141_RS01030 and SK141_RS01035 and SK141_RS04665 and SK141_RS04670

64. Lactate transport
   L-Lactate [cytosol] + H+ [cytosol] ⇌ H+ [extracellular space] + L-Lactate [extracellular space]

65. Formate transport
   Formate [cytosol] ⇌ Formate [extracellular space]
   Genes: SK141_RS03370

66. arabinose transport via ABC system, EC 3.6.3.17
   ATP [cytosol] + H2O [cytosol] + Arabinose [extracellular space] → ADP [cytosol] + Arabinose [cytosol] + H+ [cytosol] + Phosphate [cytosol]
   Genes: SK141_RS09045 or (SK141_RS07105 and SK141_RS07110) or (SK141_RS09050 and SK141_RS07115) or SK141_RS09040 or SK141_RS07460

67. D xylose reversible transport
   D-Xylose [extracellular space] ⇌ D-Xylose [cytosol]
   Genes: SK141_RS01025 and SK141_RS01030 and SK141_RS01035 and SK141_RS04665 and SK141_RS04670

68. D-ribose transport via ABC system, EC 3.6.3.17
   ATP [cytosol] + H2O [cytosol] + D-Ribose [extracellular space] → ADP [cytosol] + H+ [cytosol] + Phosphate [cytosol] + D-Ribose [cytosol]

69. Melibiose transport via ABC system (import)
   ATP [cytosol] + H2O [cytosol] + Melibiose [extracellular space] ⇌ ADP [cytosol] + H+ [cytosol] + Melibiose [cytosol] + Phosphate [cytosol]
   Genes: SK141_RS07460 and SK141_RS07105 and SK141_RS07110 and SK141_RS07115

70. Allulose transport via ABC system (import)
   Phosphoenolpyruvate [cytosol] + Allulose [extracellular space] → Allulose 6-phosphate [cytosol] + Pyruvate [cytosol]
   Genes: SK141_RS04665 and SK141_RS04670 and SK141_RS05745

71. L-Lyxose transport (transport mechanism unknown - evidence from biolog data)
   Lyxose [extracellular space] → Lyxose [cytosol]

72. Deoxyribose transport via ABC system
   ATP [cytosol] + H2O [cytosol] + Deoxyribose [extracellular space] → ADP [cytosol] + H+ [cytosol] + Phosphate [cytosol] + Deoxyribose [cytosol]
   Genes: SK141_RS03215 and SK141_RS03220 and SK141_RS03225

73. Palatinose transport in via proton symport
   Palatinose [extracellular space] + H+ [extracellular space] → H+ [cytosol] + Palatinose [cytosol]

74. Tagatose transport via PEP:Pyr PTS
   Phosphoenolpyruvate [cytosol] + Tagatose [extracellular space] → D-Tagatose 6-phosphate [cytosol] + Pyruvate [cytosol]
   Genes: SK141_RS04665 and SK141_RS04670 and SK141_RS04700 and SK141_RS04705

75. nh4 transport
   Ammonium [extracellular space] ⇌ Ammonium [cytosol]

76. h2o2 transport
   hydrogen peroxide [extracellular space] ⇌ Hydrogen peroxide [cytosol]

77. 3L serine reversible transport via proton symport
   H+ [extracellular space] + L-Serine [extracellular space] ⇌ H+ [cytosol] + L-Serine [cytosol]
   Genes: SK141_RS07575

78. Dihydroxyacetone transport via facilitated diffusion
   Dihydroxyacetone [extracellular space] ⇌ Dihydroxyacetone [cytosol]

79. Arginineornithine antiporter
   L-Arginine [extracellular space] + L Ornithine [cytosol] ⇌ L-Arginine [cytosol] + L Ornithine [extracellular space]
   Genes: SK141_RS04960 or SK141_RS01000 or SK141_RS00765

80. Ornithine transport via ABC system, EC 3.6.3.21
   ATP [cytosol] + H2O [cytosol] + L Ornithine [extracellular space] → ADP [cytosol] + H+ [cytosol] + L Ornithine [cytosol] + Phosphate [cytosol]
   Genes: SK141_RS02085

Genes: SK141_RS07545, SK141_RS04665, SK141_RS04670, SK141_RS02290, SK141_RS04700, SK141_RS04705, SK141_RS04880, SK141_RS04885, SK141_RS04890, SK141_RS04895, SK141_RS04900, SK141_RS04905, SK141_RS04910, SK141_RS05745, SK141_RS01025, SK141_RS01030, SK141_RS01035, SK141_RS01420, SK141_RS02475, SK141_RS00280, SK141_RS00285, SK141_RS00290, SK141_RS00295, SK141_RS06235, SK141_RS07415, SK141_RS07420, SK141_RS07425, SK141_RS02160, SK141_RS06375, SK141_RS08435, SK141_RS08440, SK141_RS08445, SK141_RS08780, SK141_RS01285, SK141_RS00400, SK141_RS08685, SK141_RS08325, SK141_RS08830, SK141_RS08815, SK141_RS08335, SK141_RS08820, SK141_RS00380, SK141_RS05685, SK141_RS01045, SK141_RS01300, SK141_RS03935, SK141_RS07310, SK141_RS03875, SK141_RS08090, SK141_RS02100, SK141_RS02330, SK141_RS04855, SK141_RS02245, SK141_RS02250, SK141_RS02255, SK141_RS02260, SK141_RS02265, SK141_RS04960, SK141_RS01000, SK141_RS00765, SK141_RS06045, SK141_RS03930, SK141_RS01510, SK141_RS02535, SK141_RS04060, SK141_RS02540, SK141_RS02545, SK141_RS02550, SK141_RS02555, SK141_RS02085, SK141_RS09140, SK141_RS05705, SK141_RS02115, SK141_RS02120, SK141_RS03140, SK141_RS07885, SK141_RS04760, SK141_RS05625, SK141_RS04740, SK141_RS04745, SK141_RS04750, SK141_RS07030, SK141_RS07460, SK141_RS07105, SK141_RS07110, SK141_RS07115, SK141_RS00520, SK141_RS00525, SK141_RS00530, SK141_RS09040, SK141_RS09045, SK141_RS09050, SK141_RS03370, SK141_RS03215, SK141_RS03220, SK141_RS03225, SK141_RS07575

Subsystem: Transport reactions